PIG1 (SGD:S000004263)
GO-CAM causal activity model. Organism: Saccharomyces cerevisiae S288C.

Annotated activities:
- PIG1 acts in regulation of glycogen biosynthetic process [genetic interaction: PMID 9046081]
- PIG1 has protein phosphatase regulator activity [genetic interaction: PMID 9046081]
Other statements:
- PIG1 (part of protein phosphatase type 1 complex) [sequence alignment: PMID 9046081]